One subsystem of OptFlux repository model iAK692, a genome-scale metabolic model of an organism that the file does not name: 1 reaction and 1 gene.

1. SP0663, EC 1.8.98.1
   CoB-CoM heterodisulfide + dihydromethanophenazine => methanophenazine + coenzyme B + coenzyme M  (cytosol)
   Genes: SPLC1_S102780

Subsystem: Cofactor and Prosthetic Group Biosynthesis--coenzyme B/coenzyme M regeneration